Organism: Homo sapiens

Steps (the source gives no order; links and order are inferred where one step's product is used by another):

(1) Complex assembly
Equation: TNF R1/SODD + TNF-alpha [extracellular region] -> TNF-alpha/TNF R1/SODD
Where:
  TNF R1/SODD = complex of SODD (BAG4), TNF receptor superfamily member 1A (TNFRSF1A)
  TNF-alpha/TNF R1/SODD = complex of TNF-alpha, SODD (BAG4), TNF receptor superfamily member 1A (TNFRSF1A)
Followed by: step 2

(2) Complex assembly
Equation: RIP (RIPK1) + TNF-alpha/TNF R1/SODD + RAIDD (CRADD) + cIAP (BIRC3) + TRADD + MADD + TRAF2 -> SODD (BAG4) + TNF-alpha/TNF R1/RIP/RAIDD/MADD/TRADD/TRAF2/cIAP
Where:
  TNF-alpha/TNF R1/RIP/RAIDD/MADD/TRADD/TRAF2/cIAP = complex of cIAP (BIRC3), TNF-alpha, MADD, RIP (RIPK1), RAIDD (CRADD), TRADD, TNF receptor superfamily member 1A (TNFRSF1A), TRAF2
Followed by: step 3, step 5, step 7

(3)
Equation: Caspase 2 (CASP2) -> Caspase 2 (active) (CASP2)
Catalyst: TNF-alpha/TNF R1/RIP/RAIDD/MADD/TRADD/TRAF2/cIAP
Followed by: step 4

(4)
Equation: Lamin A/C/Lamin B1/Lamin B2 -> Lamin A/C/Lamin B1/Lamin B2
Catalyst: Caspase 2 (active) (CASP2)
Negative regulators: Caspase 2 (active) (CASP2)
Where:
  Lamin A/C/Lamin B1/Lamin B2 = complex of Lamin B1 (cleaved) (LMNB1), Lamin B2 (LMNB2), Lamin A/C (LMNA)

(5) Complex assembly
Equation: FADD/Caspase 8 -> Caspase 8 (CASP8) + FADD
Catalyst: TNF-alpha/TNF R1/RIP/RAIDD/MADD/TRADD/TRAF2/cIAP
Where:
  FADD/Caspase 8 = complex of Caspase 8 (CASP8), FADD
Followed by: step 6

(6)
Equation: Caspase 3 (CASP3) -> Caspase 3 (active) (CASP3)
Catalyst: Caspase 8 (CASP8)

(7)
Equation: MKK4 (MAP2K4) -> MKK4 (MAP2K4) {active}
Catalyst: TNF-alpha/TNF R1/RIP/RAIDD/MADD/TRADD/TRAF2/cIAP

Genes (17): BAG4, BIRC3, CASP2, CASP3, CASP8, CRADD, FADD, LMNA, LMNB1, LMNB2, MADD, MAP2K4, RIPK1, TNF, TNFRSF1A, TRADD, TRAF2

Name of the pathway: tnfr1 signaling pathway
BioCarta (as imported by the Pathway Interaction Database) tnfr1pathway